MNXR95077: 5-hydroxybenzimidazole synthase

Reaction: 5-hydroxybenzimidazole + formate + NH4(+) + phosphate = 5-amino-1-(5-phospho-beta-D-ribosyl)imidazole
Not balanced or not checked.
Compounds:
- 5-hydroxybenzimidazole (MNXM1105098; biggM:5hbzid)
- formate (MNXM39; chebi:15740), CHO2, charge -1, SMILES [H]C(=O)[O-]
- NH4(+) (MNXM729302; chebi:28938), H4N, charge 1, SMILES [H][N+]([H])([H])[H]
- phosphate (MNXM9; chebi:43474), HO4P, charge -2, SMILES [H]OP(=O)([O-])[O-]
- 5-amino-1-(5-phospho-beta-D-ribosyl)imidazole (MNXM1105983; chebi:137981), C8H13N3O7P, charge -1, SMILES NC1=C[NH+]=CN1[C@@H]1O[C@H](COP(=O)([O-])[O-])[C@@H](O)[C@H]1O

The same reaction in each source database:
- BiGG 5HBZIDS2 (5-hydroxybenzimidazole synthase): Formate + Ammonium + Phosphate + 5-hydroxybenzimidazole = 5-amino-1-(5-phospho-D-ribosyl)imidazole
